Helenalin
KEGG compound C09473

[Properties]
* Formula: C15H18O4
* Exact mass: 262.1205
* Mol weight: 262.30

[Classification]
* Phytochemical compounds > Terpenoids > Sesquiterpenoids (C15) > Pseudoguaianolide

[Cross-references]
* CAS: 6754-13-8
* PubChem: 11664
* ChEBI: 5635
* KNApSAcK: C00003298
* J-GLOBAL: J21.229F
